Pathway: galactose metabolism
Organism: Vibrio campbellii (strain ATCC BAA-1116)

Class: Carbohydrate metabolism

Member: Galactokinase, gene galK (VIBHAR_03327), UniProt A7MV01, EC 2.7.1.6
  alpha-D-galactose + ATP = alpha-D-galactose 1-phosphate + ADP + H(+) [RHEA:13553]
  Location: Cytoplasm
  Function: Catalyzes the transfer of the gamma-phosphate of ATP to D-galactose to form alpha-D-galactose-1-phosphate (Gal-1-P).
  Evidence for the pathway: by sequence model
